4-hydroxy-3-methylbut-2-enyl diphosphate reductase
Rhea reaction RHEA:24825 (part 2 of 2)

Enzyme classification: EC 1.17.7.4, 4-hydroxy-3-methylbut-2-enyl diphosphate reductase
Equation: dimethylallyl diphosphate + 2 oxidized [2Fe-2S]-[ferredoxin] + H2O = (2E)-4-hydroxy-3-methylbut-2-enyl diphosphate + 2 reduced [2Fe-2S]-[ferredoxin] + 2 H(+)
Participants:
- dimethylallyl diphosphate [prenyl diphosphate(3−)]: CHEBI:57623; formula C5H9O7P2, charge -3; SMILES CC(C)=CCOP(=O)([O-])OP(=O)([O-])[O-]
- H2O [water]: CHEBI:15377; formula H2O, charge 0; SMILES O
- 2 x oxidized [2Fe-2S]-[ferredoxin]: GENERIC:10000; reactive part [2Fe-2S](2+) (CHEBI:33737)
- (2E)-4-hydroxy-3-methylbut-2-enyl diphosphate [(2E)-4-hydroxy-3-methylbut-2-enyl diphosphate(3−)]: CHEBI:128753; formula C5H9O8P2, charge -3; SMILES C/C(=C\COP(=O)([O-])OP(=O)([O-])[O-])CO
- 2 x reduced [2Fe-2S]-[ferredoxin]: GENERIC:10001; reactive part [2Fe-2S](1+) (CHEBI:33738)
- 2 x H(+) [hydron]: CHEBI:15378; formula H, charge 1; SMILES [H+]
Reaction SMILES (left to right): CC(C)=CCOP(=O)([O-])OP(=O)([O-])[O-].S1[Fe+]S[Fe+]1.S1[Fe+]S[Fe+]1.[H]O[H]>>C/C(=C\COP(=O)([O-])OP(=O)([O-])[O-])CO.S1[Fe]S[Fe+]1.S1[Fe]S[Fe+]1.[H+].[H+]
Status: approved, chemically balanced.
Gene Ontology function: GO:0051745 4-hydroxy-3-methylbut-2-enyl diphosphate reductase activity
Cross-references: EcoCyc RXN0-884; MetaCyc RXN0-884; KEGG R08210

- Helicobacter pylori (strain P12): ispH, 4-hydroxy-3-methylbut-2-enyl diphosphate reductase (B6JMP4; by sequence model)
- Helicobacter pylori (strain Shi470): ispH, 4-hydroxy-3-methylbut-2-enyl diphosphate reductase (B2UUG0; by sequence model)
- Histophilus somni (strain 2336) (Haemophilus somnus): ispH, 4-hydroxy-3-methylbut-2-enyl diphosphate reductase (B0UV08; by sequence model)
- Hyphomonas neptunium (strain ATCC 15444): ispH, 4-hydroxy-3-methylbut-2-enyl diphosphate reductase (Q0BYQ0; by sequence model)
- Idiomarina loihiensis (strain ATCC BAA-735 / DSM 15497 / L2-TR): ispH, 4-hydroxy-3-methylbut-2-enyl diphosphate reductase (Q5QZR7; by sequence model)
- Klebsiella pneumoniae subsp. pneumoniae (strain ATCC 700721 / MGH 78578): ispH, 4-hydroxy-3-methylbut-2-enyl diphosphate reductase (A6T4G3; by sequence model)
- Klebsiella variicola (strain 342) (Klebsiella pneumoniae): ispH, 4-hydroxy-3-methylbut-2-enyl diphosphate reductase (B5Y232; by sequence model)
- Kosmotoga olearia (strain ATCC BAA-1733 / DSM 21960 / TBF 19.5.1): ispH, 4-hydroxy-3-methylbut-2-enyl diphosphate reductase (C5CIU9; by sequence model)
- Leifsonia xyli subsp. xyli (strain CTCB07): ispH, 4-hydroxy-3-methylbut-2-enyl diphosphate reductase (Q6ADV0; by sequence model)
- Leptospira interrogans serogroup Icterohaemorrhagiae serovar Lai (strain 56601): ispH, 4-hydroxy-3-methylbut-2-enyl diphosphate reductase (Q8F3I3; by sequence model)
- Leptospira interrogans serogroup Icterohaemorrhagiae serovar copenhageni (strain Fiocruz L1-130): ispH, 4-hydroxy-3-methylbut-2-enyl diphosphate reductase (Q72S57; by sequence model)
- Listeria monocytogenes serotype 4b (strain CLIP80459): ispH, 4-hydroxy-3-methylbut-2-enyl diphosphate reductase (C1KV98; by sequence model)
- Listeria monocytogenes serotype 4b (strain F2365): ispH, 4-hydroxy-3-methylbut-2-enyl diphosphate reductase (Q71ZL9; by sequence model)
- Listeria monocytogenes serovar 1/2a (strain ATCC BAA-679 / EGD-e): ispH, 4-hydroxy-3-methylbut-2-enyl diphosphate reductase (P58676; by sequence model)
- Lysinibacillus sphaericus (strain C3-41): ispH, 4-hydroxy-3-methylbut-2-enyl diphosphate reductase (B1HTG5; by sequence model)
- Macrococcoides caseolyticum (strain JCSC5402) (Macrococcus caseolyticus): ispH, 4-hydroxy-3-methylbut-2-enyl diphosphate reductase (B9E6U8; by sequence model)
- Magnetococcus marinus (strain ATCC BAA-1437 / JCM 17883 / MC-1): ispH, 4-hydroxy-3-methylbut-2-enyl diphosphate reductase (A0LD71; by sequence model)
- Malacoplasma penetrans (strain HF-2) (Mycoplasma penetrans): ispH, 4-hydroxy-3-methylbut-2-enyl diphosphate reductase (Q8EWR9; by sequence model)
- Mannheimia succiniciproducens (strain KCTC 0769BP / MBEL55E): ispH, 4-hydroxy-3-methylbut-2-enyl diphosphate reductase (Q65RQ4; by sequence model)
- Marinobacter nauticus (strain ATCC 700491 / DSM 11845 / VT8) (Marinobacter aquaeolei): ispH, 4-hydroxy-3-methylbut-2-enyl diphosphate reductase (A1TYZ2; by sequence model)
- Mesorhizobium japonicum (strain LMG 29417 / CECT 9101 / MAFF 303099) (Mesorhizobium loti (strain MAFF 303099)): ispH, 4-hydroxy-3-methylbut-2-enyl diphosphate reductase (Q985W3; by sequence model)
- Methylibium petroleiphilum (strain ATCC BAA-1232 / LMG 22953 / PM1): ispH, 4-hydroxy-3-methylbut-2-enyl diphosphate reductase (A2SJA8; by sequence model)
- Methylocella silvestris (strain DSM 15510 / CIP 108128 / LMG 27833 / NCIMB 13906 / BL2): ispH, 4-hydroxy-3-methylbut-2-enyl diphosphate reductase (B8EQB9; by sequence model)
- Methylococcus capsulatus (strain ATCC 33009 / NCIMB 11132 / Bath): ispH, 4-hydroxy-3-methylbut-2-enyl diphosphate reductase (Q607E5; by sequence model)
- Microcystis aeruginosa (strain NIES-843 / IAM M-2473): ispH, 4-hydroxy-3-methylbut-2-enyl diphosphate reductase (B0JVA7; by sequence model)
- Mycobacterium bovis (strain ATCC BAA-935 / AF2122/97): ispH1, 4-hydroxy-3-methylbut-2-enyl diphosphate reductase 1 (P0A5I1; by sequence model); ispH2, 4-hydroxy-3-methylbut-2-enyl diphosphate reductase 2 (P0A5I3; by sequence model)
- Mycobacterium leprae (strain TN): ispH, 4-hydroxy-3-methylbut-2-enyl diphosphate reductase (Q9X781; by sequence model)
- Mycobacterium sp. (strain JLS): ispH, 4-hydroxy-3-methylbut-2-enyl diphosphate reductase (A3Q4N0; by sequence model)
- Mycobacterium sp. (strain KMS): ispH, 4-hydroxy-3-methylbut-2-enyl diphosphate reductase (A1UKL5; by sequence model)
- Mycobacterium sp. (strain MCS): ispH, 4-hydroxy-3-methylbut-2-enyl diphosphate reductase (Q1B4H4; by sequence model)
- Mycobacterium tuberculosis (strain ATCC 25618 / H37Rv): ispH1, 4-hydroxy-3-methylbut-2-enyl diphosphate reductase 1 (P9WKF9; curator inference; PMID:23091471); ispH2, 4-hydroxy-3-methylbut-2-enyl diphosphate reductase 2 (P9WKG1; curator inference; PMID:23091471)
- Mycobacterium tuberculosis (strain CDC 1551 / Oshkosh): ispH1, 4-hydroxy-3-methylbut-2-enyl diphosphate reductase 1 (P9WKF8; by sequence model); ispH2, 4-hydroxy-3-methylbut-2-enyl diphosphate reductase 2 (P9WKG0; by sequence model)
- Mycobacterium ulcerans (strain Agy99): ispH, 4-hydroxy-3-methylbut-2-enyl diphosphate reductase (A0PKQ3; by sequence model)
- Mycolicibacterium gilvum (strain PYR-GCK) (Mycobacterium gilvum (strain PYR-GCK)): ispH, 4-hydroxy-3-methylbut-2-enyl diphosphate reductase (A4T986; by sequence model)
- Mycolicibacterium paratuberculosis (strain ATCC BAA-968 / K-10) (Mycobacterium paratuberculosis): ispH, 4-hydroxy-3-methylbut-2-enyl diphosphate reductase (Q73WH6; by sequence model)
- Mycolicibacterium vanbaalenii (strain DSM 7251 / JCM 13017 / BCRC 16820 / KCTC 9966 / NRRL B-24157 / PYR-1) (Mycobacterium vanbaalenii): ispH, 4-hydroxy-3-methylbut-2-enyl diphosphate reductase (A1TE06; by sequence model)
- Nautilia profundicola (strain ATCC BAA-1463 / DSM 18972 / AmH): ispH, 4-hydroxy-3-methylbut-2-enyl diphosphate reductase (B9L9K5; by sequence model)
- Neisseria gonorrhoeae (strain ATCC 700825 / FA 1090): ispH, 4-hydroxy-3-methylbut-2-enyl diphosphate reductase (Q5FAF2; by sequence model)
- Neisseria gonorrhoeae (strain NCCP11945): ispH, 4-hydroxy-3-methylbut-2-enyl diphosphate reductase (B4RPZ2; by sequence model)
- Neisseria meningitidis serogroup A / serotype 4A (strain DSM 15465 / Z2491): ispH, 4-hydroxy-3-methylbut-2-enyl diphosphate reductase (P65191; by sequence model)
- Neisseria meningitidis serogroup B (strain ATCC BAA-335 / MC58): ispH, 4-hydroxy-3-methylbut-2-enyl diphosphate reductase (P65192; by sequence model)
- Neisseria meningitidis serogroup C (strain 053442): ispH, 4-hydroxy-3-methylbut-2-enyl diphosphate reductase (A9M1J9; by sequence model)
- Neisseria meningitidis serogroup C / serotype 2a (strain ATCC 700532 / DSM 15464 / FAM18): ispH, 4-hydroxy-3-methylbut-2-enyl diphosphate reductase (A1KS64; by sequence model)
- Nitratidesulfovibrio vulgaris (strain ATCC 29579 / DSM 644 / CCUG 34227 / NCIMB 8303 / VKM B-1760 / Hildenborough) (Desulfovibrio vulgaris): ispH, 4-hydroxy-3-methylbut-2-enyl diphosphate reductase (Q72G08; by sequence model)
- Nitratidesulfovibrio vulgaris (strain DP4) (Desulfovibrio vulgaris): ispH, 4-hydroxy-3-methylbut-2-enyl diphosphate reductase (A1VHK1; by sequence model)
- Nitratidesulfovibrio vulgaris (strain DSM 19637 / Miyazaki F) (Desulfovibrio vulgaris): ispH, 4-hydroxy-3-methylbut-2-enyl diphosphate reductase (B8DMK7; by sequence model)
- Nitratiruptor sp. (strain SB155-2): ispH, 4-hydroxy-3-methylbut-2-enyl diphosphate reductase (A6Q2R7; by sequence model)
- Nitrosomonas europaea (strain ATCC 19718 / CIP 103999 / KCTC 2705 / NBRC 14298): ispH, 4-hydroxy-3-methylbut-2-enyl diphosphate reductase (Q82WM1; by sequence model)
- Nocardia farcinica (strain IFM 10152): ispH, 4-hydroxy-3-methylbut-2-enyl diphosphate reductase (Q5YQ94; by sequence model)
- Nostoc punctiforme (strain ATCC 29133 / PCC 73102): ispH, 4-hydroxy-3-methylbut-2-enyl diphosphate reductase (B2IZV5; by sequence model)
- Nostoc sp. (strain PCC 7120 / SAG 25.82 / UTEX 2576): ispH, 4-hydroxy-3-methylbut-2-enyl diphosphate reductase (P58674; by sequence model)
- Oleidesulfovibrio alaskensis (strain ATCC BAA-1058 / DSM 17464 / G20) (Desulfovibrio alaskensis): ispH, 4-hydroxy-3-methylbut-2-enyl diphosphate reductase (Q316F5; by sequence model)
- Opitutus terrae (strain DSM 11246 / JCM 15787 / PB90-1): ispH, 4-hydroxy-3-methylbut-2-enyl diphosphate reductase (B1ZXD4; by sequence model)
- Oryza sativa subsp. japonica (Rice): ISPH, 4-hydroxy-3-methylbut-2-enyl diphosphate reductase, chloroplastic (Q6AVG6; by similarity)
- Parabacteroides distasonis (strain ATCC 8503 / DSM 20701 / CIP 104284 / JCM 5825 / NCTC 11152): ispH, 4-hydroxy-3-methylbut-2-enyl diphosphate reductase (A6LIB3; by sequence model)
- Paracoccus denitrificans (strain Pd 1222): ispH, 4-hydroxy-3-methylbut-2-enyl diphosphate reductase (A1B842; by sequence model)
- Parasynechococcus marenigrum (strain WH8102): ispH, 4-hydroxy-3-methylbut-2-enyl diphosphate reductase (Q7U9K4; by sequence model)
- Pasteurella multocida (strain Pm70): ispH, 4-hydroxy-3-methylbut-2-enyl diphosphate reductase (P57960; by sequence model)
- Pectobacterium atrosepticum (strain SCRI 1043 / ATCC BAA-672) (Erwinia carotovora subsp. atroseptica): ispH, 4-hydroxy-3-methylbut-2-enyl diphosphate reductase (Q6D0C6; by sequence model)
- Pectobacterium carotovorum subsp. carotovorum (strain PC1): ispH, 4-hydroxy-3-methylbut-2-enyl diphosphate reductase (C6DF01; by sequence model)
- Pelobacter propionicus (strain DSM 2379 / NBRC 103807 / OttBd1): ispH, 4-hydroxy-3-methylbut-2-enyl diphosphate reductase (A1ANP9; by sequence model)
- Pelodictyon phaeoclathratiforme (strain DSM 5477 / BU-1): ispH, 4-hydroxy-3-methylbut-2-enyl diphosphate reductase (B4SCU0; by sequence model)
- Petrotoga mobilis (strain DSM 10674 / SJ95): ispH, 4-hydroxy-3-methylbut-2-enyl diphosphate reductase (A9BGS3; by sequence model)
- Phenylobacterium zucineum (strain HLK1): ispH, 4-hydroxy-3-methylbut-2-enyl diphosphate reductase (B4R8T7; by sequence model)
- Phocaeicola vulgatus (strain ATCC 8482 / DSM 1447 / JCM 5826 / CCUG 4940 / NBRC 14291 / NCTC 11154) (Bacteroides vulgatus): ispH, 4-hydroxy-3-methylbut-2-enyl diphosphate reductase (A6L1P5; by sequence model)
- Photobacterium profundum (strain SS9): ispH, 4-hydroxy-3-methylbut-2-enyl diphosphate reductase (Q6LUK8; by sequence model)
- Photorhabdus laumondii subsp. laumondii (strain DSM 15139 / CIP 105565 / TT01) (Photorhabdus luminescens subsp. laumondii): ispH, 4-hydroxy-3-methylbut-2-enyl diphosphate reductase (Q7N8W9; by sequence model)
- Picosynechococcus sp. (strain ATCC 27264 / PCC 7002 / PR-6) (Agmenellum quadruplicatum): ispH, 4-hydroxy-3-methylbut-2-enyl diphosphate reductase (B1XPG7; by sequence model)
- Polaromonas sp. (strain JS666 / ATCC BAA-500): ispH, 4-hydroxy-3-methylbut-2-enyl diphosphate reductase (Q12EY5; by sequence model)
- Porphyromonas gingivalis (strain ATCC BAA-308 / W83): ispH, 4-hydroxy-3-methylbut-2-enyl diphosphate reductase (Q7MWK6; by sequence model)
- Prochlorococcus marinus (strain AS9601): ispH, 4-hydroxy-3-methylbut-2-enyl diphosphate reductase (A2BP63; by sequence model)
- Prochlorococcus marinus (strain MIT 9211): ispH, 4-hydroxy-3-methylbut-2-enyl diphosphate reductase (A9BDN6; by sequence model)
- Prochlorococcus marinus (strain MIT 9301): ispH, 4-hydroxy-3-methylbut-2-enyl diphosphate reductase (A3PAY5; by sequence model)
- Prochlorococcus marinus (strain MIT 9303): ispH, 4-hydroxy-3-methylbut-2-enyl diphosphate reductase (A2CCK3; by sequence model)
- Prochlorococcus marinus (strain MIT 9312): ispH, 4-hydroxy-3-methylbut-2-enyl diphosphate reductase (Q31CR8; by sequence model)
- Prochlorococcus marinus (strain MIT 9313): ispH, 4-hydroxy-3-methylbut-2-enyl diphosphate reductase (Q7V4T7; by sequence model)
- Prochlorococcus marinus (strain MIT 9515): ispH, 4-hydroxy-3-methylbut-2-enyl diphosphate reductase (A2BUP5; by sequence model)
- Prochlorococcus marinus (strain NATL1A): ispH, 4-hydroxy-3-methylbut-2-enyl diphosphate reductase (A2C096; by sequence model)
- Prochlorococcus marinus (strain NATL2A): ispH, 4-hydroxy-3-methylbut-2-enyl diphosphate reductase (Q46HB0; by sequence model)
- Prochlorococcus marinus (strain SARG / CCMP1375 / SS120): ispH, 4-hydroxy-3-methylbut-2-enyl diphosphate reductase (Q7VDS2; by sequence model)
- Prochlorococcus marinus subsp. pastoris (strain CCMP1986 / NIES-2087 / MED4): ispH, 4-hydroxy-3-methylbut-2-enyl diphosphate reductase (Q7V329; by sequence model)
- Prosthecochloris aestuarii (strain DSM 271 / SK 413): ispH, 4-hydroxy-3-methylbut-2-enyl diphosphate reductase (B4S4X8; by sequence model)
- Proteus mirabilis (strain HI4320): ispH, 4-hydroxy-3-methylbut-2-enyl diphosphate reductase (B4F2T8; by sequence model)
- Protochlamydia amoebophila (strain UWE25): ispH, 4-hydroxy-3-methylbut-2-enyl diphosphate reductase (Q6MC97; by sequence model)
- Pseudoalteromonas atlantica (strain T6c / ATCC BAA-1087): ispH, 4-hydroxy-3-methylbut-2-enyl diphosphate reductase (Q15R07; by sequence model)
- Pseudoalteromonas translucida (strain TAC 125): ispH, 4-hydroxy-3-methylbut-2-enyl diphosphate reductase (Q3IE99; by sequence model)
- Pseudomonas aeruginosa (strain ATCC 15692 / DSM 22644 / CIP 104116 / JCM 14847 / LMG 12228 / 1C / PRS 101 / PAO1): ispH, 4-hydroxy-3-methylbut-2-enyl diphosphate reductase (Q9HVM7; by sequence model)
- Pseudomonas aeruginosa (strain LESB58): ispH, 4-hydroxy-3-methylbut-2-enyl diphosphate reductase (B7V0A0; by sequence model)
- Pseudomonas aeruginosa (strain UCBPP-PA14): ispH, 4-hydroxy-3-methylbut-2-enyl diphosphate reductase (Q02GC0; by sequence model)
- Pseudomonas entomophila (strain DSM 28517 / CCUG 61470 / CECT 7985 / L48): ispH, 4-hydroxy-3-methylbut-2-enyl diphosphate reductase (Q1I4S8; by sequence model)
- Pseudomonas fluorescens: ispH, 4-hydroxy-3-methylbut-2-enyl diphosphate reductase (P21864; by sequence model)
- Pseudomonas fluorescens (strain ATCC BAA-477 / NRRL B-23932 / Pf-5): ispH, 4-hydroxy-3-methylbut-2-enyl diphosphate reductase (Q4K5U7; by sequence model)
- Pseudomonas fluorescens (strain Pf0-1): ispH, 4-hydroxy-3-methylbut-2-enyl diphosphate reductase (Q3K6L8; by sequence model)
- Pseudomonas fluorescens (strain SBW25): ispH, 4-hydroxy-3-methylbut-2-enyl diphosphate reductase (C3KDX7; by sequence model)
- Pseudomonas putida (strain ATCC 47054 / DSM 6125 / CFBP 8728 / NCIMB 11950 / KT2440): ispH, 4-hydroxy-3-methylbut-2-enyl diphosphate reductase (Q88Q89; by sequence model)
- Pseudomonas putida (strain ATCC 700007 / DSM 6899 / JCM 31910 / BCRC 17059 / LMG 24140 / F1): ispH, 4-hydroxy-3-methylbut-2-enyl diphosphate reductase (A5VY55; by sequence model)
- Pseudomonas putida (strain GB-1): ispH, 4-hydroxy-3-methylbut-2-enyl diphosphate reductase (B0KM87; by sequence model)
- Pseudomonas putida (strain W619): ispH, 4-hydroxy-3-methylbut-2-enyl diphosphate reductase (B1JF80; by sequence model)
- Pseudomonas savastanoi pv. phaseolicola (strain 1448A / Race 6) (Pseudomonas syringae pv. phaseolicola (strain 1448A / Race 6)): ispH, 4-hydroxy-3-methylbut-2-enyl diphosphate reductase (Q48NK3; by sequence model)
- Pseudomonas syringae pv. syringae (strain B728a): ispH, 4-hydroxy-3-methylbut-2-enyl diphosphate reductase (Q4ZYJ1; by sequence model)
- Pseudomonas syringae pv. tomato (strain ATCC BAA-871 / DC3000): ispH, 4-hydroxy-3-methylbut-2-enyl diphosphate reductase (Q889E1; by sequence model)
- Pseudothermotoga lettingae (strain ATCC BAA-301 / DSM 14385 / NBRC 107922 / TMO) (Thermotoga lettingae): ispH, 4-hydroxy-3-methylbut-2-enyl diphosphate reductase (A8F7S0; by sequence model)
- Psychrobacter arcticus (strain DSM 17307 / VKM B-2377 / 273-4): ispH, 4-hydroxy-3-methylbut-2-enyl diphosphate reductase (Q4FQY8; by sequence model)
- Psychrobacter cryohalolentis (strain ATCC BAA-1226 / DSM 17306 / VKM B-2378 / K5): ispH, 4-hydroxy-3-methylbut-2-enyl diphosphate reductase (Q1Q974; by sequence model)
- Psychrobacter sp. (strain PRwf-1): ispH, 4-hydroxy-3-methylbut-2-enyl diphosphate reductase (A5WCZ2; by sequence model)
- Psychromonas ingrahamii (strain DSM 17664 / CCUG 51855 / 37): ispH, 4-hydroxy-3-methylbut-2-enyl diphosphate reductase (A1SZP0; by sequence model)
- Ralstonia nicotianae (strain ATCC BAA-1114 / GMI1000) (Ralstonia solanacearum): ispH, 4-hydroxy-3-methylbut-2-enyl diphosphate reductase (P58677; by sequence model)
- Rhizobium etli (strain CIAT 652): ispH, 4-hydroxy-3-methylbut-2-enyl diphosphate reductase (B3PSB9; by sequence model)
- Rhizobium johnstonii (strain DSM 114642 / LMG 32736 / 3841) (Rhizobium leguminosarum bv. viciae): ispH, 4-hydroxy-3-methylbut-2-enyl diphosphate reductase (Q1MKH8; by sequence model)
- Rhizobium leguminosarum bv. trifolii (strain WSM2304): ispH, 4-hydroxy-3-methylbut-2-enyl diphosphate reductase (B5ZSV9; by sequence model)
- Rhizobium meliloti (strain 1021) (Ensifer meliloti) (Sinorhizobium meliloti): ispH, 4-hydroxy-3-methylbut-2-enyl diphosphate reductase (Q92RG2; by sequence model)
- Rhizobium rhizogenes (strain K84 / ATCC BAA-868) (Agrobacterium radiobacter): ispH, 4-hydroxy-3-methylbut-2-enyl diphosphate reductase (B9JAQ2; by sequence model)
- Rhodococcus erythropolis (strain PR4 / NBRC 100887): ispH, 4-hydroxy-3-methylbut-2-enyl diphosphate reductase (C1A2V7; by sequence model)
- Rhodococcus jostii (strain RHA1): ispH, 4-hydroxy-3-methylbut-2-enyl diphosphate reductase (Q0S489; by sequence model)
- Rhodococcus opacus (strain B4): ispH, 4-hydroxy-3-methylbut-2-enyl diphosphate reductase (C1AYI4; by sequence model)
- Rhodopirellula baltica (strain DSM 10527 / NCIMB 13988 / SH1): ispH, 4-hydroxy-3-methylbut-2-enyl diphosphate reductase (Q7ULU1; by sequence model)
- Rhodopseudomonas palustris (strain ATCC BAA-98 / CGA009): ispH2, 4-hydroxy-3-methylbut-2-enyl diphosphate reductase 2 (Q6N1Y1; by sequence model); ispH1, 4-hydroxy-3-methylbut-2-enyl diphosphate reductase 1 (Q6N3G0; by sequence model)
- Rippkaea orientalis (strain PCC 8801 / RF-1) (Cyanothece sp. (strain PCC 8801)): ispH, 4-hydroxy-3-methylbut-2-enyl diphosphate reductase (B7K4V8; by sequence model)
- Roseobacter denitrificans (strain ATCC 33942 / OCh 114) (Erythrobacter sp. (strain OCh 114)) (Roseobacter denitrificans): ispH, 4-hydroxy-3-methylbut-2-enyl diphosphate reductase (Q16AJ6; by sequence model)
- Ruegeria pomeroyi (strain ATCC 700808 / DSM 15171 / DSS-3) (Silicibacter pomeroyi): ispH, 4-hydroxy-3-methylbut-2-enyl diphosphate reductase (Q5LNJ7; by sequence model)
- Ruegeria sp. (strain TM1040) (Silicibacter sp.): ispH, 4-hydroxy-3-methylbut-2-enyl diphosphate reductase (Q1GDG5; by sequence model)
- Ruthia magnifica subsp. Calyptogena magnifica: ispH, 4-hydroxy-3-methylbut-2-enyl diphosphate reductase (A1AXS1; by sequence model)
- Saccharophagus degradans (strain 2-40 / ATCC 43961 / DSM 17024): ispH, 4-hydroxy-3-methylbut-2-enyl diphosphate reductase (Q21HK6; by sequence model)
- Salmonella agona (strain SL483): ispH, 4-hydroxy-3-methylbut-2-enyl diphosphate reductase (B5F728; by sequence model)
- Salmonella arizonae (strain ATCC BAA-731 / CDC346-86 / RSK2980): ispH, 4-hydroxy-3-methylbut-2-enyl diphosphate reductase (A9MR43; by sequence model)
- Salmonella choleraesuis (strain SC-B67): ispH, 4-hydroxy-3-methylbut-2-enyl diphosphate reductase (Q57TL2; by sequence model)
- Salmonella dublin (strain CT_02021853): ispH, 4-hydroxy-3-methylbut-2-enyl diphosphate reductase (B5FHE3; by sequence model)
- Salmonella enteritidis PT4 (strain P125109): ispH, 4-hydroxy-3-methylbut-2-enyl diphosphate reductase (B5R1N9; by sequence model)
- Salmonella gallinarum (strain 287/91 / NCTC 13346): ispH, 4-hydroxy-3-methylbut-2-enyl diphosphate reductase (B5RG84; by sequence model)
- Salmonella heidelberg (strain SL476): ispH, 4-hydroxy-3-methylbut-2-enyl diphosphate reductase (B4TIE9; by sequence model)
- Salmonella newport (strain SL254): ispH, 4-hydroxy-3-methylbut-2-enyl diphosphate reductase (B4T6H5; by sequence model)
- Salmonella paratyphi A (strain AKU_12601): ispH, 4-hydroxy-3-methylbut-2-enyl diphosphate reductase (B5BLL3; by sequence model)
- Salmonella paratyphi A (strain ATCC 9150 / SARB42): ispH, 4-hydroxy-3-methylbut-2-enyl diphosphate reductase (Q5PKI4; by sequence model)
- Salmonella paratyphi B (strain ATCC BAA-1250 / SPB7): ispH, 4-hydroxy-3-methylbut-2-enyl diphosphate reductase (A9MYG8; by sequence model)
- Salmonella paratyphi C (strain RKS4594): ispH, 4-hydroxy-3-methylbut-2-enyl diphosphate reductase (C0Q4I9; by sequence model)
- Salmonella schwarzengrund (strain CVM19633): ispH, 4-hydroxy-3-methylbut-2-enyl diphosphate reductase (B4TWP0; by sequence model)
- Salmonella typhi: ispH, 4-hydroxy-3-methylbut-2-enyl diphosphate reductase (P58678; by sequence model)
- Salmonella typhimurium (strain LT2 / SGSC1412 / ATCC 700720): ispH, 4-hydroxy-3-methylbut-2-enyl diphosphate reductase (P58679; by sequence model)
- Serratia proteamaculans (strain 568): ispH, 4-hydroxy-3-methylbut-2-enyl diphosphate reductase (A8G9L7; by sequence model)
- Shewanella halifaxensis (strain HAW-EB4): ispH, 4-hydroxy-3-methylbut-2-enyl diphosphate reductase (B0TJB2; by sequence model)
- Shewanella oneidensis (strain ATCC 700550 / JCM 31522 / CIP 106686 / LMG 19005 / NCIMB 14063 / MR-1): ispH, 4-hydroxy-3-methylbut-2-enyl diphosphate reductase (Q8EBI7; by sequence model)
- Shewanella pealeana (strain ATCC 700345 / ANG-SQ1): ispH, 4-hydroxy-3-methylbut-2-enyl diphosphate reductase (A8H1H6; by sequence model)
- Shigella boydii serotype 18 (strain CDC 3083-94 / BS512): ispH, 4-hydroxy-3-methylbut-2-enyl diphosphate reductase (B2U248; by sequence model)
- Shigella boydii serotype 4 (strain Sb227): ispH, 4-hydroxy-3-methylbut-2-enyl diphosphate reductase (Q326J4; by sequence model)
- Shigella dysenteriae serotype 1 (strain Sd197): ispH, 4-hydroxy-3-methylbut-2-enyl diphosphate reductase (Q32K68; by sequence model)
- Shigella flexneri: ispH, 4-hydroxy-3-methylbut-2-enyl diphosphate reductase (Q7UDT8; by sequence model)
- Shigella flexneri serotype 5b (strain 8401): ispH, 4-hydroxy-3-methylbut-2-enyl diphosphate reductase (Q0T8G5; by sequence model)
- Shigella sonnei (strain Ss046): ispH, 4-hydroxy-3-methylbut-2-enyl diphosphate reductase (Q3Z5Y1; by sequence model)
- Shouchella clausii (strain KSM-K16) (Alkalihalobacillus clausii): ispH, 4-hydroxy-3-methylbut-2-enyl diphosphate reductase (Q5WHC6; by sequence model)
- Sodalis glossinidius (strain morsitans): ispH, 4-hydroxy-3-methylbut-2-enyl diphosphate reductase (Q2NVY3; by sequence model)
- Solidesulfovibrio magneticus (strain ATCC 700980 / DSM 13731 / RS-1) (Desulfovibrio magneticus): ispH, 4-hydroxy-3-methylbut-2-enyl diphosphate reductase (C4XUD2; by sequence model)
- Stenotrophomonas maltophilia (strain K279a): ispH, 4-hydroxy-3-methylbut-2-enyl diphosphate reductase (B2FU83; by sequence model)
- Stenotrophomonas maltophilia (strain R551-3): ispH, 4-hydroxy-3-methylbut-2-enyl diphosphate reductase (B4SP20; by sequence model)
- Streptomyces avermitilis (strain ATCC 31267 / DSM 46492 / JCM 5070 / NBRC 14893 / NCIMB 12804 / NRRL 8165 / MA-4680): ispH, 4-hydroxy-3-methylbut-2-enyl diphosphate reductase (Q82IE8; by sequence model)
- Streptomyces coelicolor (strain ATCC BAA-471 / A3(2) / M145): ispH, 4-hydroxy-3-methylbut-2-enyl diphosphate reductase (Q9FBM1; by sequence model)
- Streptomyces griseus subsp. griseus (strain JCM 4626 / CBS 651.72 / NBRC 13350 / KCC S-0626 / ISP 5235): ispH, 4-hydroxy-3-methylbut-2-enyl diphosphate reductase (B1W2D7; by sequence model)
- Sulfurimonas denitrificans (strain ATCC 33889 / DSM 1251) (Thiomicrospira denitrificans (strain ATCC 33889 / DSM 1251)): ispH, 4-hydroxy-3-methylbut-2-enyl diphosphate reductase (Q30S81; by sequence model)
- Sulfurovum sp. (strain NBC37-1): ispH, 4-hydroxy-3-methylbut-2-enyl diphosphate reductase (A6Q7P9; by sequence model)
- Symbiobacterium thermophilum (strain DSM 24528 / JCM 14929 / IAM 14863 / T): ispH, 4-hydroxy-3-methylbut-2-enyl diphosphate reductase (Q67QZ8; by sequence model)
- Synechococcus elongatus (strain ATCC 33912 / PCC 7942 / FACHB-805) (Anacystis nidulans R2): ispH, 4-hydroxy-3-methylbut-2-enyl diphosphate reductase (Q31S64; by sequence model)
- Synechococcus sp. (strain ATCC 27144 / PCC 6301 / SAUG 1402/1) (Anacystis nidulans): ispH, 4-hydroxy-3-methylbut-2-enyl diphosphate reductase (Q5N249; by sequence model)
- Synechococcus sp. (strain CC9311): ispH, 4-hydroxy-3-methylbut-2-enyl diphosphate reductase (Q0IDE5; by sequence model)
- Synechococcus sp. (strain CC9605): ispH, 4-hydroxy-3-methylbut-2-enyl diphosphate reductase (Q3AN10; by sequence model)
- Synechococcus sp. (strain CC9902): ispH, 4-hydroxy-3-methylbut-2-enyl diphosphate reductase (Q3B080; by sequence model)
- Synechococcus sp. (strain RCC307): ispH, 4-hydroxy-3-methylbut-2-enyl diphosphate reductase (A5GWG3; by sequence model)
- Synechococcus sp. (strain WH7803): ispH, 4-hydroxy-3-methylbut-2-enyl diphosphate reductase (A5GIF7; by sequence model)
- Synechocystis sp. (strain ATCC 27184 / PCC 6803 / Kazusa): ispH, 4-hydroxy-3-methylbut-2-enyl diphosphate reductase (Q55643; by sequence model)
- Syntrophotalea carbinolica (strain DSM 2380 / NBRC 103641 / GraBd1) (Pelobacter carbinolicus): ispH, 4-hydroxy-3-methylbut-2-enyl diphosphate reductase (Q3A3D3; by sequence model)
- Thermoanaerobacter pseudethanolicus (strain ATCC 33223 / 39E) (Clostridium thermohydrosulfuricum): ispH, 4-hydroxy-3-methylbut-2-enyl diphosphate reductase (B0K9L0; by sequence model)
- Thermoanaerobacter sp. (strain X514): ispH, 4-hydroxy-3-methylbut-2-enyl diphosphate reductase (B0K197; by sequence model)
- Thermosynechococcus vestitus (strain NIES-2133 / IAM M-273 / BP-1): ispH, 4-hydroxy-3-methylbut-2-enyl diphosphate reductase (Q8DK29; by sequence model)
- Thermotoga maritima (strain ATCC 43589 / DSM 3109 / JCM 10099 / NBRC 100826 / MSB8): ispH, 4-hydroxy-3-methylbut-2-enyl diphosphate reductase (Q9X1F7; by sequence model)
- Thermotoga neapolitana (strain ATCC 49049 / DSM 4359 / NBRC 107923 / NS-E): ispH, 4-hydroxy-3-methylbut-2-enyl diphosphate reductase (B9K8E2; by sequence model)
- Thermotoga petrophila (strain ATCC BAA-488 / DSM 13995 / JCM 10881 / RKU-1): ispH, 4-hydroxy-3-methylbut-2-enyl diphosphate reductase (A5IME1; by sequence model)
- Thermotoga sp. (strain RQ2): ispH, 4-hydroxy-3-methylbut-2-enyl diphosphate reductase (B1LBI2; by sequence model)
- Thermus thermophilus (strain ATCC 27634 / DSM 579 / HB8): ispH, 4-hydroxy-3-methylbut-2-enyl diphosphate reductase (Q5SMC8; by sequence model)
- Thermus thermophilus (strain ATCC BAA-163 / DSM 7039 / HB27): ispH, 4-hydroxy-3-methylbut-2-enyl diphosphate reductase (Q72G65; by sequence model)
- Thioalkalivibrio sulfidiphilus (strain HL-EbGR7): ispH, 4-hydroxy-3-methylbut-2-enyl diphosphate reductase (B8GQR4; by sequence model)
- Tolumonas auensis (strain DSM 9187 / NBRC 110442 / TA 4): ispH, 4-hydroxy-3-methylbut-2-enyl diphosphate reductase (C4LD10; by sequence model)
- Treponema denticola (strain ATCC 35405 / DSM 14222 / CIP 103919 / JCM 8153 / KCTC 15104): ispH, 4-hydroxy-3-methylbut-2-enyl diphosphate reductase (Q73NQ6; by sequence model)
- Treponema pallidum (strain DSM 117211 / Nichols): ispH, 4-hydroxy-3-methylbut-2-enyl diphosphate reductase (O83558; by sequence model)
- Treponema pallidum subsp. pallidum (strain SS14): ispH, 4-hydroxy-3-methylbut-2-enyl diphosphate reductase (B2S3D9; by sequence model)
- Trichlorobacter lovleyi (strain ATCC BAA-1151 / DSM 17278 / SZ) (Geobacter lovleyi): ispH, 4-hydroxy-3-methylbut-2-enyl diphosphate reductase (B3E441; by sequence model)
- Trichodesmium erythraeum (strain IMS101): ispH, 4-hydroxy-3-methylbut-2-enyl diphosphate reductase (Q10WA8; by sequence model)
- Trichormus variabilis (strain ATCC 29413 / PCC 7937) (Anabaena variabilis): ispH, 4-hydroxy-3-methylbut-2-enyl diphosphate reductase (Q3M8X6; by sequence model)
- Tropheryma whipplei (strain TW08/27) (Whipple's bacillus): ispH, 4-hydroxy-3-methylbut-2-enyl diphosphate reductase (Q83NB2; by sequence model)
- Tropheryma whipplei (strain Twist) (Whipple's bacillus): ispH, 4-hydroxy-3-methylbut-2-enyl diphosphate reductase (Q83MR9; by sequence model)
- Vesicomyosocius okutanii subsp. Calyptogena okutanii (strain HA): ispH, 4-hydroxy-3-methylbut-2-enyl diphosphate reductase (A5CVK1; by sequence model)
- Vibrio cholerae serotype O1 (strain ATCC 39315 / El Tor Inaba N16961): ispH, 4-hydroxy-3-methylbut-2-enyl diphosphate reductase (Q9KU44; by sequence model)
- Vibrio parahaemolyticus serotype O3:K6 (strain RIMD 2210633): ispH, 4-hydroxy-3-methylbut-2-enyl diphosphate reductase (Q87S87; by sequence model)
- Vibrio vulnificus (strain CMCP6): ispH, 4-hydroxy-3-methylbut-2-enyl diphosphate reductase (Q8DET0; by sequence model)
- Vibrio vulnificus (strain YJ016): ispH, 4-hydroxy-3-methylbut-2-enyl diphosphate reductase (Q7MNM5; by sequence model)
- Wigglesworthia glossinidia brevipalpis: ispH, 4-hydroxy-3-methylbut-2-enyl diphosphate reductase (Q8D2R2; by sequence model)
- Wolbachia pipientis subsp. Culex pipiens (strain wPip): ispH, 4-hydroxy-3-methylbut-2-enyl diphosphate reductase (B3CM01; by sequence model)
- Wolbachia pipientis wMel: ispH, 4-hydroxy-3-methylbut-2-enyl diphosphate reductase (Q73FQ1; by sequence model)
- Wolbachia sp. subsp. Brugia malayi (strain TRS): ispH, 4-hydroxy-3-methylbut-2-enyl diphosphate reductase (Q5GTN6; by sequence model)
- Wolbachia sp. subsp. Drosophila simulans (strain wRi): ispH, 4-hydroxy-3-methylbut-2-enyl diphosphate reductase (C0R4T5; by sequence model)
- Wolinella succinogenes (strain ATCC 29543 / DSM 1740 / CCUG 13145 / JCM 31913 / LMG 7466 / NCTC 11488 / FDC 602W) (Vibrio succinogenes): ispH, 4-hydroxy-3-methylbut-2-enyl diphosphate reductase (Q7M8Y6; by sequence model)
- Xanthomonas campestris pv. campestris (strain 8004): ispH, 4-hydroxy-3-methylbut-2-enyl diphosphate reductase (Q4US42; by sequence model)
- Xanthomonas campestris pv. campestris (strain ATCC 33913 / DSM 3586 / NCPPB 528 / LMG 568 / P 25): ispH, 4-hydroxy-3-methylbut-2-enyl diphosphate reductase (Q8PBG4; by sequence model)
- Xanthomonas campestris pv. campestris (strain B100): ispH, 4-hydroxy-3-methylbut-2-enyl diphosphate reductase (B0RY26; by sequence model)
- Xanthomonas citri pv. citri (strain 306): ispH, 4-hydroxy-3-methylbut-2-enyl diphosphate reductase (Q8PN17; by sequence model)
- Xanthomonas euvesicatoria pv. vesicatoria (strain 85-10) (Xanthomonas campestris pv. vesicatoria): ispH, 4-hydroxy-3-methylbut-2-enyl diphosphate reductase (Q3BW40; by sequence model)
- Xanthomonas oryzae pv. oryzae (strain KACC10331 / KXO85): ispH, 4-hydroxy-3-methylbut-2-enyl diphosphate reductase (Q5H2D9; by sequence model)
- Xanthomonas oryzae pv. oryzae (strain MAFF 311018): ispH, 4-hydroxy-3-methylbut-2-enyl diphosphate reductase (Q2P5A8; by sequence model)
- Xanthomonas oryzae pv. oryzae (strain PXO99A): ispH, 4-hydroxy-3-methylbut-2-enyl diphosphate reductase (B2STC6; by sequence model)
- Xylella fastidiosa (strain 9a5c): ispH, 4-hydroxy-3-methylbut-2-enyl diphosphate reductase (P65193; by sequence model)
- Xylella fastidiosa (strain M12): ispH, 4-hydroxy-3-methylbut-2-enyl diphosphate reductase (B0U3Q7; by sequence model)
- Xylella fastidiosa (strain M23): ispH, 4-hydroxy-3-methylbut-2-enyl diphosphate reductase (B2I6V0; by sequence model)
- Xylella fastidiosa (strain Temecula1 / ATCC 700964): ispH, 4-hydroxy-3-methylbut-2-enyl diphosphate reductase (P65194; by sequence model)
- Yersinia enterocolitica serotype O:8 / biotype 1B (strain NCTC 13174 / 8081): ispH, 4-hydroxy-3-methylbut-2-enyl diphosphate reductase (A1JJE4; by sequence model)
- Yersinia pestis: ispH, 4-hydroxy-3-methylbut-2-enyl diphosphate reductase (P58680; by sequence model)
- Yersinia pestis (strain Pestoides F): ispH, 4-hydroxy-3-methylbut-2-enyl diphosphate reductase (A4TQF0; by sequence model)
- Yersinia pestis bv. Antiqua (strain Angola): ispH, 4-hydroxy-3-methylbut-2-enyl diphosphate reductase (A9R005; by sequence model)
- Yersinia pestis bv. Antiqua (strain Antiqua): ispH, 4-hydroxy-3-methylbut-2-enyl diphosphate reductase (Q1C0J0; by sequence model)
- Yersinia pestis bv. Antiqua (strain Nepal516): ispH, 4-hydroxy-3-methylbut-2-enyl diphosphate reductase (Q1CMU8; by sequence model)
- Yersinia pseudotuberculosis serotype I (strain IP32953): ispH, 4-hydroxy-3-methylbut-2-enyl diphosphate reductase (Q66ES1; by sequence model)
- Yersinia pseudotuberculosis serotype IB (strain PB1/+): ispH, 4-hydroxy-3-methylbut-2-enyl diphosphate reductase (B2K3M9; by sequence model)
- Yersinia pseudotuberculosis serotype O:1b (strain IP 31758): ispH, 4-hydroxy-3-methylbut-2-enyl diphosphate reductase (A7FMD4; by sequence model)
- Yersinia pseudotuberculosis serotype O:3 (strain YPIII): ispH, 4-hydroxy-3-methylbut-2-enyl diphosphate reductase (B1JKZ5; by sequence model)
- Zymomonas mobilis subsp. mobilis (strain ATCC 31821 / ZM4 / CP4): ispH, 4-hydroxy-3-methylbut-2-enyl diphosphate reductase (Q5NP61; by sequence model)

Literature: PMID:12198182, PMID:12706830, PMID:11741609, PMID:12482608, PMID:12571359, PMID:15469281, PMID:16289098, PMID:11818558
